Category: Motor Neuron Disease, Upper
Organism: Homo sapiens
Source: DisGeNet, disease

Members (4):
- PNPLA6, PRDX3, SOD1, VIM